beta-colubrine,[NADPH---hemoprotein reductase]:oxygen oxidoreductase (11-hydroxylating)
KEGG reaction R13340

Equation:
beta-Colubrine + [Reduced NADPH---hemoprotein reductase] + Oxygen <=> 11-Demethylbrucine + [Oxidized NADPH---hemoprotein reductase] + H2O

Compounds:
H2O (C00001, H2O)
Oxygen (C00007, O2)
[Reduced NADPH---hemoprotein reductase] (C03024)
[Oxidized NADPH---hemoprotein reductase] (C03161)
beta-Colubrine (C22930, C22H24N2O3)
11-Demethylbrucine (C22931, C22H24N2O4)

Enzymes:
beta-colubrine 11-hydroxylase (EC 1.14.14.190)

Orthologs:
beta-colubrine 11-hydroxylase (K27788)
